# References for The Cadmium Resistance (CadD) Family (TC 2.A.77)

Cao, Y., X. Jin, E.J. Levin, H. Huang, Y. Zong, M. Quick, J. Weng, Y. Pan, J. Love, M. Punta, B. Rost, W.A. Hendrickson, J.A. Javitch, K.R. Rajashankar, and M. Zhou. (2011). Crystal structure of a phosphorylation-coupled saccharide transporter. Nature 473: 50-54.
Crupper, S.S., V. Worrell, G.C. Stewart, and J.J. Iandolo. (1999). Cloning and expression of cadD, a new cadmium resistance gene of Staphylococcus aureus. J. Bacteriol. 181: 4071-4075.
Johnson, D.A., S.G. Tetu, K. Phillippy, J. Chen, Q. Ren, and I.T. Paulsen. (2008). High-throughput phenotypic characterization of Pseudomonas aeruginosa membrane transport genes. PLoS Genet 4: e1000211.
Li, X., M. Sun, L. Zhang, R.D. Finlay, R. Liu, and B. Lian. (2022). Widespread bacterial responses and their mechanism of bacterial metallogenic detoxification under high concentrations of heavy metals. Ecotoxicol Environ Saf 246: 114193.